Organism: Hyperthermus butylicus (strain DSM 5456 / JCM 9403 / PLM1-5)

Sub-pathway: heme O from protoheme
Step 1 of 1: Protoheme IX farnesyltransferase, gene ctaB (Hbut_1202), UniProt A2BM25, EC 2.5.1.141
  heme b + (2E,6E)-farnesyl diphosphate + H2O = Fe(II)-heme o + diphosphate [RHEA:28070]
  Location: Cell membrane; Multi-pass membrane protein
  Function: Converts heme B (protoheme IX) to heme O by substitution of the vinyl group on carbon 2 of heme B porphyrin ring with a hydroxyethyl farnesyl side group.
  Evidence for the pathway: by sequence model

Pathway: heme O biosynthesis (porphyrin-containing compound metabolism) in Hyperthermus butylicus (strain DSM 5456 / JCM 9403 / PLM1-5).
